Purine metabolism (5-Aminoimidazole Ribonucleotide biosynthesis) in Levilactobacillus brevis
Subsystem of Ankrah2021 - Genome scale metabolic model of Drosophila gut microbe Lactobacillus brevis (BioModels MODEL2002040005), a genome-scale metabolic model of Levilactobacillus brevis. It holds 7 reactions and 4 genes.

1. Phosphoribosylpyrophosphate synthetase, EC 2.7.6.1
   ATP + alpha-D-Ribose 5-phosphate -> AMP + H+ + 5-Phospho-alpha-D-ribose 1-diphosphate  (cytoplasm)
   Genes: LbDm2_2328 or LbDm2_2573

2. Glutamine phosphoribosyldiphosphate amidotransferase, EC 2.4.2.14
   L-Glutamine + H2O + 5-Phospho-alpha-D-ribose 1-diphosphate -> L-Glutamate + Diphosphate + 5-Phospho-beta-D-ribosylamine  (cytoplasm)

3. PRAGS, EC 6.3.4.13
   ATP + Glycine + 5-Phospho-beta-D-ribosylamine -> ADP + N1-(5-Phospho-D-ribosyl)glycinamide + H+ + Phosphate  (cytoplasm)

4. Phosphoribosylglycinamide formyltransferase, EC 2.1.2.2
   10-Formyltetrahydrofolate + N1-(5-Phospho-D-ribosyl)glycinamide <-> N2-Formyl-N1-(5-phospho-D-ribosyl)glycinamide + H+ + 5,6,7,8-Tetrahydrofolate  (cytoplasm)
   Genes: LbDm2_0330

5. Phosphoribosylformylglycinamidine synthase, EC 6.3.5.3
   ATP + N2-Formyl-N1-(5-phospho-D-ribosyl)glycinamide + L-Glutamine + H2O -> ADP + 2-(Formamido)-N1-(5-phospho-D-ribosyl)acetamidine + L-Glutamate + H+ + Phosphate  (cytoplasm)

6. Phosphoribosylaminoimidazole synthase, EC 6.3.3.1
   ATP + 2-(Formamido)-N1-(5-phospho-D-ribosyl)acetamidine -> ADP + 5-amino-1-(5-phospho-D-ribosyl)imidazole + 2 H+ + Phosphate  (cytoplasm)

7. AIRC, EC 4.1.1.21
   5-amino-1-(5-phospho-D-ribosyl)imidazole + CO2 -> 5-amino-1-(5-phospho-D-ribosyl)imidazole-4-carboxylate + H+  (cytoplasm)
   Genes: LbDm2_0814